Curated chemical-gene interactions, Comparative Toxicogenomics Database
Organism: Rattus norvegicus

Interactions in context:
- [bafilomycin A1 co-treated with EGF protein] results in increased abundance of the compound (PMID 22689575)

Effects on cell and tissue processes:
- [colistinmethanesulfonic acid affects amino acid biosynthetic process] which results in decreased abundance of the compound, in Kidney (PMID 35189178)
- [Carticaine affects amino acid metabolic process] which results in decreased abundance of the compound, in Schwann Cells, Cell Line, Transformed (PMID 39580065)
- [Lidocaine affects amino acid metabolic process] which results in decreased abundance of the compound, in Schwann Cells, Cell Line, Transformed (PMID 39580065)
- [triptolide affects amino acid metabolic process] which results in decreased abundance of the compound, in Serum (PMID 33832337)
- the compound results in decreased cellular metabolic process, in Embryo, Mammalian, Cerebral Cortex, Cells, Cultured (PMID 30822420)
- Dizocilpine Maleate inhibits the reaction [the compound results in decreased cellular metabolic process], in Embryo, Mammalian, Cerebral Cortex, Cells, Cultured (PMID 30822420)
- [methylmercuric chloride affects neurotransmitter metabolic process] which results in decreased abundance of the compound, in Feces (PMID 31918252)

Compound: Aspartic Acid (MeSH D001224)
